EC 2.1.1.65: licodione 2'-O-methyltransferase (BRENDA)
Reaction: S-adenosyl-L-methionine + licodione = S-adenosyl-L-homocysteine + 2'-O-methyllicodione
Class: Transferases > Transferring one-carbon groups > Methyltransferases
Synonyms: methyltransferase, licodione 2'-O-
MetaCyc pathways: echinatin biosynthesis

Protein in Glycyrrhiza echinata: studied in [Ayabe 1987, Ichimura 1997]; strains W, KN, MS, DK [Ayabe 1980]
Natural substrates and products in Glycyrrhiza echinata: S-adenosyl-L-methionine + licodione -> S-adenosyl-L-homocysteine + 2'-O-methyllicodione (involved in retrochalcone echinatin biosynthesis, selective induction in response to stress) [Ayabe 1987, Ayabe 1980, Ichimura 1997]; S-adenosyl-L-methionine + licodione -> S-adenosyl-L-homocysteine + 2'-O-methyllicodione (biosynthesis pathway) [Ichimura 1997]
Substrates and products in Glycyrrhiza echinata: S-adenosyl-L-methionine + licodione -> S-adenosyl-L-homocysteine + 2'-O-methyllicodione [Ayabe 1987]; S-adenosyl-L-methionine + 2'-deoxylicodione -> S-adenosyl-L-homocysteine + ? (very poor substrate) [Ayabe 1980]; S-adenosyl-L-methionine + 2'-hydroxylicodione -> S-adenosyl-L-homocysteine + ? (methylated at 38% of licodione methylation) [Ayabe 1980]; S-adenosyl-L-methionine + 2,4-dihydroxybenzoic acid -> S-adenosyl-L-homocysteine + 2-methoxy-4-hydroxybenzoic acid (methylated at 4.5% of licodione methylation) [Ayabe 1980]; S-adenosyl-L-methionine + dihydroisoliquiritigenin -> S-adenosyl-L-homocysteine + 2'-O-methyldihydroisoliquiritigenin (methylated at 7.2% of licodione methylation) [Ayabe 1980]; S-adenosyl-L-methionine + echinatin -> S-adenosyl-L-homocysteine + ? (methylated at 4% of licodione methylation) [Ayabe 1980]; S-adenosyl-L-methionine + isoliquiritigenin -> S-adenosyl-L-homocysteine + 2'-O-methylisoliquiritigenin (methylated at 10.7% of licodione methylation) [Ayabe 1980]; S-adenosyl-L-methionine + licodione -> S-adenosyl-L-homocysteine + 2'-O-methyllicodione (i.e. 1-(2,4-dihydroxyphenyl)-3-(4-hydroxyphenyl)-1,3-propanedione) [Ayabe 1980, Ichimura 1997]; S-adenosyl-L-methionine + licodione -> S-adenosyl-L-homocysteine + 2'-O-methyllicodione (hydroxy-group ortho to C3-linkage in licodione is methylated) [Ayabe 1980, Ichimura 1997]; S-adenosyl-L-methionine + resacetophenone -> S-adenosyl-L-homocysteine + ? (methylated at 2.6% of licodione methylation) [Ayabe 1980]
Metals and ions in Glycyrrhiza echinata: Mg2+ (requirement) [Ayabe 1987]; Mg2+ (not requirement) [Ayabe 1980]
Activators (+) in Glycyrrhiza echinata: EDTA (slight increase of activity) [Ayabe 1980]; treatment with yeast extracts increases activity with the maximum at 16 to 24 h [Ichimura 1997]
Inhibitors (-) in Glycyrrhiza echinata: Cu2+ (80% loss of activity) [Ayabe 1980]; Zn2+ (30% loss of activity) [Ayabe 1980]
KM in Glycyrrhiza echinata: 0.0028 mM for S-adenosyl-L-methionine [Ayabe 1980]; 0.011 mM for licodione [Ayabe 1980]
Source tissue in Glycyrrhiza echinata: callus (cultured) [Ayabe 1987]; cell culture [Ayabe 1980, Ichimura 1997]
pH optimum in Glycyrrhiza echinata: 8 [Ayabe 1980, Ichimura 1997]
Temperature optimum in Glycyrrhiza echinata: 30 °C (assay at) [Ayabe 1980]

Protein in Medicago sativa: studied in [Ichimura 1997]
Natural substrates and products in Medicago sativa: S-adenosyl-L-methionine + licodione -> S-adenosyl-L-homocysteine + 2'-O-methyllicodione (biosynthesis pathway) [Ichimura 1997]; S-adenosyl-L-methionine + licodione -> S-adenosyl-L-homocysteine + 2'-O-methyllicodione (involved in retrochalcone echinatin biosynthesis, selective induction in response to stress) [Ichimura 1997]
Substrates and products in Medicago sativa: S-adenosyl-L-methionine + licodione -> S-adenosyl-L-homocysteine + 2'-O-methyllicodione (i.e. 1-(2,4-dihydroxyphenyl)-3-(4-hydroxyphenyl)-1,3-propanedione) [Ichimura 1997]; S-adenosyl-L-methionine + licodione -> S-adenosyl-L-homocysteine + 2'-O-methyllicodione (hydroxy-group ortho to C3-linkage in licodione is methylated) [Ichimura 1997]
Activators (+) in Medicago sativa: treatment with yeast extracts increases activity with the maximum at 24 h [Ichimura 1997]
Source tissue in Medicago sativa: cell culture [Ichimura 1997]; root [Ichimura 1997]; shoot [Ichimura 1997]
pH optimum in Medicago sativa: 8 [Ichimura 1997]
Cloning in Medicago sativa: expressed in Escherichia coli [Ichimura 1997]

References:
[Ayabe 1987] Ayabe, S.; Udagawa, A.; Iida, K.; Yoshikawa, T.; Furuya, T. Regulation of retrochalcone biosynthesis: activity changes of O-methyltransferases in the yeast extract-induced Glycyrrhiza echinata cells (1987), Plant Cell Rep., 6, 16-19.
[Ayabe 1980] Ayabe, S.; Yoshikawa, T.; Kobayashi, M.; Furuya, T. Biosynthesis of a retrochalcone echinatin: involvement of o-methyltransferase to licodione (1980), Phytochemistry, 19, 2331-2336.
[Ichimura 1997] Ichimura, M.; Furuno, T.; Takahashi, T.; Dixon, R.A.; Ayabe, S. Enzymic O-methylation of isoliquiritigenin and licodione in alfalfa and licorice cultures (1997), Phytochemistry, 44, 991-995.